MCOLN1 (mucolipin 1)
Signalling relations curated in SPIKE. Organism: Homo sapiens.

Interacts with: SLC35E1 (IP) [PMID 16169070]; TRIM27 (IP) [PMID 16169070, 16713569]